Candidate Homo sapiens genes, from OCR of the figure and alias matching: F2, GABPA, NFE2L2, KEAP1, MMD, HLA-DMA, DECR1, SOD1, SOD2, SOD3

Caption: The action mechanism of GSPE on oxidative stress induced by arsenic and methylation of arsenic. Arsenic can cause oxidative injuries by reducing the activity of antioxidative enzymes and increasing the amount of peroxide products. GSPE contains many phenolic hydroxyl groups and release H+, which can bind active oxygen radicals and competitively block the reaction chains of free radicals, reducing the consumption of antioxidants and increasing the activity of antioxidant enzymes. In addition, GSPE promotes the dissociation of Nrf2 and Keap1 proteins, allowing Nrf2 to enter the nucleus from the cytoplasm, thus promoting the expression of downstream genes of Nrf2 and increasing the antioxidant capacity. The Nrf2 pathway activation increases the level of GSH, which promotes the methylation of arsenic (arrows: promotion; blunt arrows: inhibition).
Paper: Proanthocyanidins Antagonize Arsenic-Induced Oxidative Damage and Promote Arsenic Methylation through Activation of the Nrf2 Signaling Pathway. Mengchuan Xu, et al. Oxid Med Cell Longev. 2019;2019:8549035. PMC6360624, F18
Pathway figure: The action mechanism of GSPE on oxidative stress induced by arsenic and methylation of arsenic
